Signaling pathway of the AR
Research progress on adenosine in central nervous system diseases. Ying‐Jiao Liu, et al. CNS Neurosci Ther. 2019 Sep;25(9):899-910. PMC6698970, Figure 3

Signaling pathway of the AR. Adenosine receptors have different mechanisms of action after activation, thus playing a role in nerve protection or nerve injury
